(5R)-carbapenem carboxylate biosynthesis

Organisms with evidence: Arabidopsis thaliana, Homo sapiens, Saccharomyces cerevisiae, Pectobacterium carotovorum subsp. carotovorum
Source: MetaCyc
The source copy stores no step order; order and directions below are inferred from shared metabolites.

Identifier: PWY-5737
Synonyms: (R)-1-carbapen-2-em-3-carboxylate biosynthesis; (5R)-carbapenem-3-carboxylate biosynthesis
Pathway class: Antibiotic Biosynthesis
Expected taxonomic range: Bacteria
Key reactions: (5R)-carbapenem synthase

Reaction steps:
1. an electron-transfer quinone [out] + L-proline => an electron-transfer quinol [out] + H+ + (S)-1-pyrroline-5-carboxylate (EC 1.5.5.2; RXN-14903)
   enzyme: proline dehydrogenase [Arabidopsis thaliana], encoded by POX2 (At5g38710), POX1 (At3g30775); cofactors: FAD; located in mitochondrion
   enzyme: proline dehydrogenase [Homo sapiens], encoded by PRODH (O43272); cofactors: FAD; located in mitochondrial inner membrane
   enzyme: proline dehydrogenase [Saccharomyces cerevisiae], encoded by put1 (YLR142W)
2. H+ + (S)-1-pyrroline-5-carboxylate + malonyl-CoA + H2O => (2S,5S)-5-carboxymethyl proline + coenzyme A + CO2 (EC 2.3.1.226; RXN-8947)
   enzyme: carboxymethylproline synthase [Pectobacterium carotovorum], encoded by carB (Q9XB60)
3. (2S,5S)-5-carboxymethyl proline + ATP => H+ + (3S,5S)-carbapenam-3-carboxylate + AMP + diphosphate (EC 6.3.3.6; RXN-8948)
   enzyme: carbapenam synthetase [Pectobacterium carotovorum], encoded by carA (Q9XB61); cofactors: Mg2+, ATP; inhibited by (3S,5S)-carbapenam-3-carboxylate, L-proline, AMP (uncompetitive), diphosphate
4. (3S,5S)-carbapenam-3-carboxylate => (3S,5R)-carbapenam (RXN-8950)
   enzyme: (3S,5R)-carbapenem synthase [Pectobacterium carotovorum], encoded by carC (Q9XB59)
5. (3S,5R)-carbapenam + an oxidized unknown electron carrier => (5R)-carbapen-2-em-3-carboxylate + a reduced unknown electron carrier (RXN-8952)
   no enzyme is linked to this step in the database
6. (3S,5S)-carbapenam-3-carboxylate + 2-oxoglutarate + oxygen => (5R)-carbapen-2-em-3-carboxylate + succinate + CO2 + H2O (EC 1.14.20.3; RXN-8949)
   enzyme: (5R)-carbapenem synthase [Pectobacterium carotovorum], encoded by carC (Q9XB59)
   follows step 3

Genes (7): POX2, PRODH, POX1, put1, carB, carA, carC
